MNXR206330: reaction in the MetaNetX namespace

Reaction: alpha-D-glucosamine 6-phosphate (MNXM1104065) + H(+) (MNXM1) = Glucosamine-1P (MNXM55169)
Mass and charge balanced.
Compounds:
- alpha-D-glucosamine 6-phosphate (MNXM1104065; chebi:75989), C6H13NO8P, charge -1, SMILES [NH3+][C@@H]1[C@@H](O)[C@H](O)[C@@H](COP(=O)([O-])[O-])O[C@@H]1O
- H(+) (MNXM1; mnx:PROTON), H, charge 1, SMILES [H+]
- Glucosamine-1P (MNXM55169; chebi:174383), C6H14NO8P, charge 0, SMILES N[C@H]1[C@H](OP(=O)(O)O)O[C@H](CO)[C@@H](O)[C@@H]1O

The same reaction in each source database:
- VMH PGAMT: D-Glucosamine 1-phosphate => D-Glucosamine 6-phosphate
